A drug

[Properties]
* Formula: C34H53NO11
* Exact mass: 651.3619
* Mol weight: 651.78

[Efficacy]
* Laxative, Opioid receptor antagonist

[Targets]
* OPRM1

[Pathways of the targets]
* Neuroactive ligand-receptor interaction (hsa04080)

[Metabolism]
* Enzyme: CYP3A

[Class]
* Analgesic
* DG01586  Opioid receptor antagonist
* Gastrointestinal agent
* DG01770  Laxative
* Metabolizing enzyme substrate
* DG01633  CYP3A/CYP3A4 substrate

The drug described above: Naloxegol (USAN/INN)
KEGG drug D10479

[Classification]
* Anatomical Therapeutic Chemical (ATC) classification > A ALIMENTARY TRACT AND METABOLISM > A06 DRUGS FOR CONSTIPATION > A06A DRUGS FOR CONSTIPATION > A06AH Peripheral opioid receptor antagonists > A06AH03 Naloxegol
* Drug groups > Analgesic > DG01586  Opioid receptor antagonist > DG00078  Naloxegol
* Drug groups > Gastrointestinal agent > DG01770  Laxative > DG00078  Naloxegol
* Drug groups > Metabolizing enzyme substrate > DG01633  CYP3A/CYP3A4 substrate > DG00078  Naloxegol
* Target-based classification of drugs > G Protein-coupled receptors > Rhodopsin family > Opioid > OPRM1
* Drug metabolizing enzymes and transporters [br08309.html] > Drug metabolizing enzymes

[Comment]
* Treatment of opioid-induced constipation
* ATC code: A06AH03
* Chemical structure group: DG00078
* Product (DG00078): D10375<US>

[Cross-references]
* CAS: 854601-70-0
* PubChem: 172232572
